MNXR202573: reaction in the MetaNetX namespace

Reaction: diphosphate (MNXM11) + flavunoidine (MNXM1378600) + H(+) (MNXM1) + AMP (MNXM728294) = (2S)-5,5-dimethylpiperidine-2-carboxylate (MNXM1378565) + 10-hydroxy-pre-flavunoidine (MNXM1379582) + ATP (MNXM3)
Mass and charge balanced.
Compounds:
- diphosphate (MNXM11; chebi:33019), HO7P2, charge -3, SMILES [H]OP(=O)([O-])OP(=O)([O-])[O-]
- flavunoidine (MNXM1378600; chebi:194091), C30H55N3O3, charge 2, SMILES CC1CCC2C3(C)OC4(C)CC(OC(=O)[C@@H]5CCC(C)(C)CN5)C12CC4C3[NH2+]CCCCC[NH+](C)C
- H(+) (MNXM1; mnx:PROTON), H, charge 1, SMILES [H+]
- AMP (MNXM728294; chebi:456215), C10H12N5O7P, charge -2, SMILES NC1=NC=NC2=C1N=CN2[C@@H]1O[C@H](COP(=O)([O-])[O-])[C@@H](O)[C@H]1O
- (2S)-5,5-dimethylpiperidine-2-carboxylate (MNXM1378565; chebi:194026), C8H15NO2, charge 0, SMILES CC1(C)CC[C@@H](C(=O)[O-])[NH2+]C1
- 10-hydroxy-pre-flavunoidine (MNXM1379582; chebi:195495), C22H42N2O2, charge 2, SMILES CC1CCC2C3(C)OC4(C)CC(O)C12CC4C3[NH2+]CCCCC[NH+](C)C
- ATP (MNXM3; chebi:30616), C10H12N5O13P3, charge -4, SMILES NC1=NC=NC2=C1N=CN2[C@@H]1O[C@H](COP(=O)([O-])OP(=O)([O-])OP(=O)([O-])[O-])[C@@H](O)[C@H]1O

The same reaction in each source database:
- Rhea 77007: (2S)-5,5-dimethylpiperidine-2-carboxylate + 10-hydroxy-pre-flavunoidine + ATP = flavunoidine + AMP + diphosphate + H(+)
